Organism: Homo sapiens

Receptors in cell-cell communication lists:
CXCR2 (C-X-C chemokine receptor type 2): listed by CellCall (via LIANA), CellChatDB (via LIANA), CellChatDB v2, CellPhoneDB (via LIANA), CellPhoneDB v5, CellTalkDB, Cellinker (via LIANA), ConnectomeDB2025, Guide to Pharmacology (via LIANA), ICELLNET (via LIANA), ICELLNET v2, Kirouac 2010 (via LIANA), LIANA consensus, LRdb, NicheNet v1, NicheNet v2, OmniPath ligrecextra, Pavlicev 2017, Qiao 2014, Ramilowski 2015, connectomeDB2020, iTALK; CXCL signalling; secreted signaling; KEGG: hsa04060; Signaling by Chemokines; ligand-receptor; Chemokine: CXC; secreted ligand; literature supported; stimulation; cytokine; PMID 24218476, 22633458, 10699158, 8702798, 9692902, 9485196, 12964882, 16189514, 38339310, 10593335
CXCR1 (C-X-C chemokine receptor type 1): listed by CellCall (via LIANA), CellChatDB (via LIANA), CellChatDB v2, CellPhoneDB (via LIANA), CellPhoneDB v5, CellTalkDB, Cellinker (via LIANA), ConnectomeDB2025, LIANA consensus, LRdb, NicheNet v1, NicheNet v2, OmniPath ligrecextra, Qiao 2014, Ramilowski 2015, connectomeDB2020, iTALK; CXCL signalling; secreted signaling; KEGG: hsa04060; Signaling by Chemokines; ligand-receptor; secreted ligand; literature supported; stimulation; cytokine; PMID 24218476, 10699158, 12964882, 9692902, 8702798, 9485196, 16189514, 10593335
ACKR1 (Atypical chemokine receptor 1): listed by CellChatDB (via LIANA), CellChatDB v2, CellPhoneDB (via LIANA), CellTalkDB, Cellinker (via LIANA), ConnectomeDB2025, LIANA consensus, LRdb, NicheNet v1, NicheNet v2, OmniPath ligrecextra, Pavlicev 2017, Qiao 2014, connectomeDB2020; CXCL signalling; secreted signaling; secreted ligand; predicted; PMID 26740381, 10699158, 13679391, 15358176
ADRA2A (Alpha-2A adrenergic receptor): listed by CellTalkDB, LIANA consensus, LRdb, NicheNet v1, NicheNet v2, OmniPath ligrecextra; predicted; PMID 32196115
GRM7 (Metabotropic glutamate receptor 7): listed by CellTalkDB, LIANA consensus, LRdb, NicheNet v1, NicheNet v2, OmniPath ligrecextra; predicted; PMID 32196115
MTNR1A (Melatonin receptor type 1A): listed by CellTalkDB, LIANA consensus, LRdb, NicheNet v1, NicheNet v2, OmniPath ligrecextra; predicted; PMID 32196115
DARC: listed by Ramilowski 2015, iTALK; literature supported; cytokine
ACKR3 (Atypical chemokine receptor 3): listed by NicheNet v1; predicted
ADORA1 (Adenosine receptor A1): listed by NicheNet v1; predicted
ADORA3 (Adenosine receptor A3): listed by NicheNet v1; predicted
ADRA2B (Alpha-2B adrenergic receptor): listed by NicheNet v1; predicted
ADRA2C (Alpha-2C adrenergic receptor): listed by NicheNet v1; predicted
AGTR2 (Type-2 angiotensin II receptor): listed by NicheNet v1; predicted
APLNR (Apelin receptor): listed by NicheNet v1; predicted
BDKRB1 (B1 bradykinin receptor): listed by NicheNet v1; predicted
BDKRB2 (B2 bradykinin receptor): listed by NicheNet v1; predicted
C3AR1 (C3a anaphylatoxin chemotactic receptor): listed by NicheNet v1; predicted
C5AR1 (C5a anaphylatoxin chemotactic receptor 1): listed by NicheNet v1; predicted
CASR (Extracellular calcium-sensing receptor): listed by NicheNet v1; predicted
CCR1 (C-C chemokine receptor type 1): listed by NicheNet v1; predicted
CCR10 (C-C chemokine receptor type 10): listed by NicheNet v1; predicted
CCR2 (C-C chemokine receptor type 2): listed by NicheNet v1; predicted
CCR3 (C-C chemokine receptor type 3): listed by NicheNet v1; predicted
CCR4 (C-C chemokine receptor type 4): listed by NicheNet v1; predicted
CCR5 (C-C chemokine receptor type 5): listed by NicheNet v1; predicted
CCR6 (C-C chemokine receptor type 6): listed by NicheNet v1; predicted
CCR7 (C-C chemokine receptor type 7): listed by NicheNet v1; predicted
CCR8 (C-C chemokine receptor type 8): listed by NicheNet v1; predicted
CCR9 (C-C chemokine receptor type 9): listed by NicheNet v1; predicted
CHRM2 (Muscarinic acetylcholine receptor M2): listed by NicheNet v1; predicted
CHRM4 (Muscarinic acetylcholine receptor M4): listed by NicheNet v1; predicted
CNR1 (Cannabinoid receptor 1): listed by NicheNet v1; predicted
CNR2 (Cannabinoid receptor 2): listed by NicheNet v1; predicted
CXCR3 (C-X-C chemokine receptor type 3): listed by NicheNet v1; predicted
CXCR4 (C-X-C chemokine receptor type 4): listed by NicheNet v1; predicted
CXCR5 (C-X-C chemokine receptor type 5): listed by NicheNet v1; predicted
CXCR6 (C-X-C chemokine receptor type 6): listed by NicheNet v1; predicted
DRD2 (Dopamine receptor D2): listed by NicheNet v1; predicted
DRD3 (Dopamine receptor D3): listed by NicheNet v1; predicted
DRD4 (Dopamine receptor D4): listed by NicheNet v1; predicted
FPR1 (N-formyl peptide receptor 1): listed by NicheNet v1; predicted
FPR2 (N-formyl peptide receptor 2): listed by NicheNet v1; predicted
GABBR1 (Gamma-aminobutyric acid type B receptor subunit 1): listed by NicheNet v1; predicted
GABBR2 (Gamma-aminobutyric acid type B receptor subunit 2): listed by NicheNet v1; predicted
GALR1 (Galanin receptor type 1): listed by NicheNet v1; predicted
GALR2 (Galanin receptor type 2): listed by NicheNet v1; predicted
GALR3 (Galanin receptor type 3): listed by NicheNet v1; predicted
GPER1 (G protein-coupled estrogen receptor 1): listed by NicheNet v1; predicted
GPR17 (Uracil nucleotide/cysteinyl leukotriene receptor): listed by NicheNet v1; predicted
GPR18 (N-arachidonyl glycine receptor): listed by NicheNet v1; predicted
GPR55 (G protein-coupled receptor 55): listed by NicheNet v1; predicted
GRM2 (Metabotropic glutamate receptor 2): listed by NicheNet v1; predicted
GRM3 (Metabotropic glutamate receptor 3): listed by NicheNet v1; predicted
GRM4 (Metabotropic glutamate receptor 4): listed by NicheNet v1; predicted
GRM6 (Metabotropic glutamate receptor 6): listed by NicheNet v1; predicted
GRM8 (Metabotropic glutamate receptor 8): listed by NicheNet v1; predicted
HCAR1 (Hydroxycarboxylic acid receptor 1): listed by NicheNet v1; predicted
HCAR2 (Hydroxycarboxylic acid receptor 2): listed by NicheNet v1; predicted
HCAR3 (Hydroxycarboxylic acid receptor 3): listed by NicheNet v1; predicted
HRH3 (Histamine H3 receptor): listed by NicheNet v1; predicted
HRH4 (Histamine H4 receptor): listed by NicheNet v1; predicted
HTR1A (5-hydroxytryptamine receptor 1A): listed by NicheNet v1; predicted
HTR1B (5-hydroxytryptamine receptor 1B): listed by NicheNet v1; predicted
HTR1D (5-hydroxytryptamine receptor 1D): listed by NicheNet v1; predicted
HTR1F (5-hydroxytryptamine receptor 1F): listed by NicheNet v1; predicted
HTR5A (5-hydroxytryptamine receptor 5A): listed by NicheNet v1; predicted
IL8RA: listed by Pavlicev 2017
LPAR1 (Lysophosphatidic acid receptor 1): listed by NicheNet v1; predicted
LPAR2 (Lysophosphatidic acid receptor 2): listed by NicheNet v1; predicted
LPAR3 (Lysophosphatidic acid receptor 3): listed by NicheNet v1; predicted
LPAR5 (Lysophosphatidic acid receptor 5): listed by NicheNet v1; predicted
MCHR1 (Melanin-concentrating hormone receptor 1): listed by NicheNet v1; predicted
MTNR1B (Melatonin receptor type 1B): listed by NicheNet v1; predicted
NA: listed by iTALK; cytokine
NMUR1 (Neuromedin-U receptor 1): listed by NicheNet v1; predicted
NMUR2 (Neuromedin-U receptor 2): listed by NicheNet v1; predicted
NPBWR1 (Neuropeptides B/W receptor type 1): listed by NicheNet v1; predicted
NPY1R (Neuropeptide Y receptor type 1): listed by NicheNet v1; predicted
NPY2R (Neuropeptide Y receptor type 2): listed by NicheNet v1; predicted
NPY4R (Neuropeptide Y receptor type 4): listed by NicheNet v1; predicted
NPY5R (Neuropeptide Y receptor type 5): listed by NicheNet v1; predicted
OPRD1 (Delta-type opioid receptor): listed by NicheNet v1; predicted
OPRK1 (Kappa-type opioid receptor): listed by NicheNet v1; predicted
OPRL1 (Nociceptin receptor): listed by NicheNet v1; predicted
OPRM1 (Mu-type opioid receptor): listed by NicheNet v1; predicted
OXGR1 (2-oxoglutarate receptor 1): listed by NicheNet v1; predicted
P2RY12 (P2Y purinoceptor 12): listed by NicheNet v1; predicted
P2RY13 (P2Y purinoceptor 13): listed by NicheNet v1; predicted
P2RY14 (P2Y purinoceptor 14): listed by NicheNet v1; predicted
P2RY4 (P2Y purinoceptor 4): listed by NicheNet v1; predicted
PIGR (Polymeric immunoglobulin receptor): listed by NicheNet v1; predicted
PTGDR2 (Prostaglandin D2 receptor 2): listed by NicheNet v1; predicted
PTGER3 (Prostaglandin E2 receptor EP3 subtype): listed by NicheNet v1; predicted
RXFP3 (Relaxin-3 receptor 1): listed by NicheNet v1; predicted
RXFP4 (Relaxin-3 receptor 2): listed by NicheNet v1; predicted
S1PR1 (Sphingosine 1-phosphate receptor 1): listed by NicheNet v1; predicted
S1PR2 (Sphingosine 1-phosphate receptor 2): listed by NicheNet v1; predicted
S1PR3 (Sphingosine 1-phosphate receptor 3): listed by NicheNet v1; predicted
S1PR4 (Sphingosine 1-phosphate receptor 4): listed by NicheNet v1; predicted
S1PR5 (Sphingosine 1-phosphate receptor 5): listed by NicheNet v1; predicted
SSTR1 (Somatostatin receptor type 1): listed by NicheNet v1; predicted
SSTR2 (Somatostatin receptor type 2): listed by NicheNet v1; predicted
SSTR3 (Somatostatin receptor type 3): listed by NicheNet v1; predicted
SSTR4 (Somatostatin receptor type 4): listed by NicheNet v1; predicted
SSTR5 (Somatostatin receptor type 5): listed by NicheNet v1; predicted
SUCNR1 (Succinate receptor 1): listed by NicheNet v1; predicted
TAS2R1 (Taste receptor type 2 member 1): listed by NicheNet v1; predicted
TAS2R10 (Taste receptor type 2 member 10): listed by NicheNet v1; predicted
TAS2R13 (Taste receptor type 2 member 13): listed by NicheNet v1; predicted
TAS2R14 (Taste receptor type 2 member 14): listed by NicheNet v1; predicted
TAS2R16 (Taste receptor type 2 member 16): listed by NicheNet v1; predicted
TAS2R3 (Taste receptor type 2 member 3): listed by NicheNet v1; predicted
TAS2R31 (Taste receptor type 2 member 31): listed by NicheNet v1; predicted
TAS2R38 (Taste receptor type 2 member 38): listed by NicheNet v1; predicted
TAS2R39 (Taste receptor type 2 member 39): listed by NicheNet v1; predicted
TAS2R4 (Taste receptor type 2 member 4): listed by NicheNet v1; predicted
TAS2R40 (Taste receptor type 2 member 40): listed by NicheNet v1; predicted
TAS2R41 (Taste receptor type 2 member 41): listed by NicheNet v1; predicted
TAS2R46 (Taste receptor type 2 member 46): listed by NicheNet v1; predicted
TAS2R60 (Taste receptor type 2 member 60): listed by NicheNet v1; predicted
TAS2R7 (Taste receptor type 2 member 7): listed by NicheNet v1; predicted

Ligand: CXCL5
Protein name: C-X-C motif chemokine 5